Enzyme: glucose 1-dehydrogenase [NAD(P)+]
EC 1.1.1.47
Class: Oxidoreductases > Acting on the CH-OH group of donors > With NAD+ or NADP+ as acceptor
Systematic name: D-glucose:NAD(P)+ 1-oxidoreductase
Also called: D-glucose dehydrogenase (NAD(P)+); hexose phosphate dehydrogenase; beta-D-glucose:NAD(P)+ 1-oxidoreductase; glucose 1-dehydrogenase

Reaction
* D-glucose + NAD(P)+ = D-glucono-1,5-lactone + NAD(P)H + H+

Reactions in KEGG
* beta-D-Glucose + NAD+ <=> D-Glucono-1,5-lactone + NADH + H+ (R01520)
* beta-D-Glucose + NADP+ <=> D-Glucono-1,5-lactone + NADPH + H+ (R01521)

Substrates
* D-glucose; NAD+; NADP+

Products
* D-glucono-1,5-lactone; NADH; NADPH; H+

Pathways
* Pentose phosphate pathway (map00030)
* Metabolic pathways (map01100)
* Microbial metabolism in diverse environments (map01120)

Comment
* This enzyme has similar activity with either NAD+ or NADP+. cf. EC 1.1.1.118, glucose 1-dehydrogenase (NAD+) and EC 1.1.1.119, glucose 1-dehydrogenase (NADP+).

Orthologs
* glucose 1-dehydrogenase (gdh, K00034)
* glucose 1-dehydrogenase (gdh, K22969)
* hexose-6-phosphate dehydrogenase (H6PD, K13937): human H6PD

History
* EC 1.1.1.47 created 1961, modified 2013

References
* Banauch D et al. [A glucose dehydrogenase for the determination of glucose concentrations in body fluids (author's transl)] Z Klin Chem Klin Biochem 13:101-7 (1975) PMID:810982
* Brink NG. Beef liver glucose dehydrogenase. 1. Purification and properties. Acta Chem Scand 7:1081-1089 (1953)
* Pauly HE and Pfleiderer G. D-glucose dehydrogenase from Bacillus megaterium M 1286: purification, properties and structure. Hoppe Seylers Z Physiol Chem 356:1613-23 (1975) PMID:2530
* STRECKER HJ and KORKES S. Glucose dehydrogenase. J Biol Chem 196:769-84 (1952) PMID:12981017
* Thompson RE and Carper WR. Glucose dehydrogenase from pig liver. I. Isolation and purification. Biochim Biophys Acta 198:397-406 (1970) PMID:4392298
* Fujita Y et al. Location and properties of glucose dehydrogenase in sporulating cells and spores  of Bacillus subtilis. J Bacteriol 132:282-93 (1977) PMID:21162
